MNXR165289: reaction in the MetaNetX namespace

Reaction: NADH + H(+) + solanid-4-en-3-one = solanid-3-one + NAD(+)
Mass and charge balanced.
EC numbers: 1.1.1

The same reaction in each source database:
- MetaCyc RXN18C3-240: solanid-4-en-3-one + NADH + H+ => solanid-3-one + NAD+
